Cytochrome b-c1 complex subunit 2, mitochondrial (QCR2, YPR191W, UniProt P07257); also called Complex III subunit 2, Core protein II, Ubiquinol-cytochrome-c reductase complex core protein 2

Organism: Saccharomyces cerevisiae S288C
Location: Mitochondrion inner membrane
General function: Involved in metalloendopeptidase activity
Specific function: Component of the ubiquinol-cytochrome c reductase complex (complex III or cytochrome b-c1 complex), which is part of the mitochondrial respiratory chain that generates an electrochemical potential coupled to ATP synthesis. The complex couples electron transfer from ubiquinol to cytochrome c. QCR2 is required for the assembly of the complex

Gene Ontology:
Function: cation binding; metal ion binding; transition metal ion binding; zinc ion binding; catalytic activity; hydrolase activity; peptidase activity; peptidase activity, acting on L-amino acid peptides; endopeptidase activity; metalloendopeptidase activity; binding; ion binding
Process: macromolecule metabolic process; protein metabolic process; proteolysis; metabolic process

References:
PMID 3028797, PMID 9169875, PMID 17322287, PMID 11502169, PMID 14562106, PMID 17761666, PMID 10873857, PMID 11880631